Glycan: (Fruf)1 (Glc)1 (Glc3Ac)1
KEGG glycan G07775

Properties:
  Mass: 546.5
  Composition: (Fruf)1 (Glc)1 (Glc3Ac)1

Cross-references:
  CCSD
  GlyTouCan: G03430JO
  JCGGDB: JCGG-STR002969
